C1qtnf9
Organism: Mus musculus
Protein name: Complement C1q and tumor necrosis factor-related protein 9

Receptors in cell-cell communication lists:
- Adipor1 (Adiponectin receptor protein 1): listed by ConnectomeDB2025; inferred from the human pair; PMID 21836066